# C1x-C1y:*-O1a:C1y+C5x-C1y+C5x
KEGG reaction class RC00230 (atom-type changes at the reaction centre, the different atoms and the matched atoms)

## Substrate-product pairs
  CDP-4-dehydro-6-deoxy-D-glucose / CDP-4-dehydro-3,6-dideoxy-D-glucose
  GDP-4-dehydro-6-deoxy-D-mannose / GDP-4-dehydro-3,6-dideoxy-alpha-D-mannose
  Dihydromyricetin / Pentahydroxyflavanone
  Taxifolin / Eriodictyol
  Naringenin / Dihydrokaempferol
  Garbanzol / Liquiritigenin
  Fustin / Butin
  Pinobanksin / Pinocembrin

## Reactions
  CDP-4-dehydro-3,6-dideoxy-D-glucose + NAD+ + H2O <=> CDP-4-dehydro-6-deoxy-D-glucose + NADH + H+ (R03391)
  GDP-4-dehydro-6-deoxy-D-mannose + L-Glutamate <=> GDP-4-dehydro-3,6-dideoxy-alpha-D-mannose + 2-Oxoglutarate + Ammonia (R11409)
  CDP-4-dehydro-3,6-dideoxy-D-glucose + NADP+ + H2O <=> CDP-4-dehydro-6-deoxy-D-glucose + NADPH + H+ (R03392)
  Pentahydroxyflavanone + 2-Oxoglutarate + Oxygen <=> Dihydromyricetin + Succinate + CO2 (R05039)
  Eriodictyol + 2-Oxoglutarate + Oxygen <=> Taxifolin + Succinate + CO2 (R03640)
  Naringenin + 2-Oxoglutarate + Oxygen <=> Dihydrokaempferol + Succinate + CO2 (R02444)
  Liquiritigenin + 2-Oxoglutarate + Oxygen <=> Garbanzol + Succinate + CO2 (R07996)
  Butin + 2-Oxoglutarate + Oxygen <=> Fustin + Succinate + CO2 (R07997)
  Pinocembrin + 2-Oxoglutarate + Oxygen <=> Pinobanksin + Succinate + CO2 (R07993)

## Pathways
  Biosynthesis of various nucleotide sugars (rn00541)
  Flavonoid biosynthesis (rn00941)
  Metabolic pathways (rn01100)
  Biosynthesis of secondary metabolites (rn01110)
  Biosynthesis of nucleotide sugars (rn01250)

## Orthologs
  naringenin 3-dioxygenase [EC:1.14.11.9] (K00475)
  CDP-4-dehydro-6-deoxyglucose reductase, E3 [EC:1.17.1.1] (K00523)
  CDP-4-dehydro-6-deoxyglucose reductase, E1 [EC:1.17.1.1] (K12452)
  GDP-4-dehydro-6-deoxy-alpha-D-mannose 3-dehydratase [EC:4.2.1.168] (K21131)
